Possible Homo sapiens genes, matched automatically to the figure's text: KLHL27, RHOA, GIP, SRF

Caption: Schematic representation of the downstream targets of the MVA pathway, depicting its various intermediates (blue), end products (green) and functional implications (yellow). Prenylation of RhoA with GGPP anchors RhoA to the plasma membrane, where it can be activated by signalling factors. Active RhoA activates ROCK, which triggers activation and translocation of SRF into the nucleus, where it represses the transcription of IL‐33. Inhibitors used in this study are depicted in red: statins inhibit HMG‐CoA‐reductase; BPs inhibit GPP synthase and FPP synthase; perillic acid inhibits protein prenylation; latrunculin B prevents SRF activation; Y‐27632 is a ROCK inhibitor. The RhoA activator U‐46619 is depicted in green
Paper: Cardioprotective cytokine interleukin‐33 is up‐regulated by statins in human cardiac tissue. Richard Pentz, et al. J Cell Mol Med. 2018 Dec;22(12):6122-6133. PMC6237563, F6
Pathway figure: Schematic representation of the downstream targets of the MVA pathway, depicting its various intermediates (blue), end products (green) and functional implications (yellow)
